4alpha-formyl-14alpha-methyl-cholesta-8-enol (cpd46799) in ModelSEED biochemistry

formula C29H48O2, charge 0, mass 428.697; SMILES CC(C)CCC[C@@H](C)[C@H]1CC[C@@]2(C)C3=C(CC[C@]12C)[C@@]1(C)CC[C@H](O)[C@@H](C=O)[C@@H]1CC3; InChIKey LJWYQSYNCSBLAT-PMIIOQGLSA-N

MetaCyc CPD-22768

Formed in:
- O2 + Reduced flavin + 4alpha-hydroxymethyl-14alpha-methyl-cholesta-8-enol <=> 2 H2O + H+ + Flavin + 4alpha-formyl-14alpha-methyl-cholesta-8-enol (rxn60128)
Consumed in:
- O2 + Reduced flavin + 4alpha-formyl-14alpha-methyl-cholesta-8-enol <=> H2O + Formate + 2 H+ + Flavin + 4alpha-methyl-cholesta-8,14-dienol (rxn57175)